5-Methylhex-4-enoyl-CoA + FAD <=> (2E)-5-Methylhexa-2,4-dienoyl-CoA + FADH2
KEGG reaction R08092

Equation
5-Methylhex-4-enoyl-CoA + FAD <=> (2E)-5-Methylhexa-2,4-dienoyl-CoA + FADH2

Compounds
FAD (C00016, C27H33N9O15P2)
FADH2 (C01352, C27H35N9O15P2)
(2E)-5-Methylhexa-2,4-dienoyl-CoA (C16468, C28H44N7O17P3S)
5-Methylhex-4-enoyl-CoA (C16470, C28H46N7O17P3S)

Substrate-product pairs
FAD / FADH2 (RC00126)
(2E)-5-Methylhexa-2,4-dienoyl-CoA / 5-Methylhex-4-enoyl-CoA (RC02116)

Pathways
Pinene, camphor and geraniol degradation (map00907)
Microbial metabolism in diverse environments (map01120)

Enzymes
(EC 1.3.99.-)

Comment
enoyl-CoA reductase
